SKIC8 (WD repeat domain 61)
Signalling relations curated in SPIKE. Organism: Homo sapiens.

- Member of: PAF (complex)
- Interacts with: CUL4B (Y2H) [PMID 17145710]; YWHAZ [PMID 15161933]; RIPK3 (Y2H) [PMID 14743216, 17145710]; EZH2 (IP) [PMID 16169070]